Curated model of A. baumannii AB5075 (BioModels MODEL2406250009): Transport reactions (part 4 of 5)
Organism: Acinetobacter baumannii AB5075
656 reactions and 273 genes.
The model assigns no subsystems; reactions are grouped by the KEGG pathway of their KEGG reaction, so a group may be only a fragment of its pathway.

405. NADH dehydrogenase (ubiquinone-8 & 3 protons), EC 1.6.5.3
   4 H+ [cytosol] + Nicotinamide adenine dinucleotide - reduced [cytosol] + Ubiquinone-8 [cytosol] -> Nicotinamide adenine dinucleotide [cytosol] + Ubiquinol-8 [cytosol] + 3 H+ [extracellular space]
   Genes: ABUW_3175 and ABUW_3173 and ABUW_3171 and ABUW_3169 and ABUW_3166 and ABUW_3165 and ABUW_3167 and ABUW_3170 and ABUW_3172 and ABUW_3174 and ABUW_3176

406. NADH dehydrogenase (ubiquinone-8 & 3 protons) (periplasm), EC 1.6.5.3
   4 H+ [cytosol] + Nicotinamide adenine dinucleotide - reduced [cytosol] + Ubiquinone-8 [cytosol] -> Nicotinamide adenine dinucleotide [cytosol] + Ubiquinol-8 [cytosol] + 3 H+ [periplasm]
   Genes: (ABUW_3175 and ABUW_3173 and ABUW_3171 and ABUW_3169 and ABUW_3166 and ABUW_3165 and ABUW_3167 and ABUW_3170 and ABUW_3172 and ABUW_3174 and ABUW_3176) or (ABUW_3175 and ABUW_3173 and ABUW_3171 and ABUW_3169 and ABUW_3166 and ABUW_3167 and ABUW_3170 and ABUW_3172 and ABUW_3174 and ABUW_3176) or (ABUW_3176 and ABUW_3174 and ABUW_3172 and ABUW_3170 and ABUW_3168 and ABUW_3166 and ABUW_3165 and ABUW_3167 and ABUW_3169 and ABUW_3171 and ABUW_3173 and ABUW_3175 and ABUW_3177)

407. NADH dehydrogenase (demethylmenaquinone-8 & 3 protons) (periplasm), EC 1.6.5.3
   2-Demethylmenaquinone 8 [cytosol] + 4 H+ [cytosol] + Nicotinamide adenine dinucleotide - reduced [cytosol] -> 2-Demethylmenaquinol 8 [cytosol] + Nicotinamide adenine dinucleotide [cytosol] + 3 H+ [periplasm]
   Genes: (ABUW_3175 and ABUW_3173 and ABUW_3171 and ABUW_3169 and ABUW_3166 and ABUW_3167 and ABUW_3170 and ABUW_3172 and ABUW_3174 and ABUW_3176) or (ABUW_3175 and ABUW_3173 and ABUW_3171 and ABUW_3169 and ABUW_3166 and ABUW_3165 and ABUW_3167 and ABUW_3170 and ABUW_3172 and ABUW_3174 and ABUW_3176)

408. NADH dehydrogenase (ubiquinone-8 & 3.5 protons), EC 1.6.5.3
   4.5 H+ [cytosol] + Nicotinamide adenine dinucleotide - reduced [cytosol] + Ubiquinone-8 [cytosol] -> Nicotinamide adenine dinucleotide [cytosol] + Ubiquinol-8 [cytosol] + 3.5 H+ [extracellular space]
   Genes: ABUW_3534 or (ABUW_3175 and ABUW_3173 and ABUW_3171 and ABUW_3169 and ABUW_3166 and ABUW_3165 and ABUW_3167 and ABUW_3170 and ABUW_3172 and ABUW_3174 and ABUW_3176)

409. NADH dehydrogenase (demethylmenaquinone-8 & 2.8 protons), EC 1.6.5.3
   2-Demethylmenaquinone 8 [cytosol] + 3.8 H+ [cytosol] + Nicotinamide adenine dinucleotide - reduced [cytosol] -> 2-Demethylmenaquinol 8 [cytosol] + Nicotinamide adenine dinucleotide [cytosol] + 2.8 H+ [extracellular space]
   Genes: ABUW_3534 or (ABUW_3175 and ABUW_3173 and ABUW_3171 and ABUW_3169 and ABUW_3166 and ABUW_3165 and ABUW_3167 and ABUW_3170 and ABUW_3172 and ABUW_3174 and ABUW_3176)

410. Sodium proton antiporter  HNA is 11
   Sodium [cytosol] + H+ [extracellular space] -> H+ [cytosol] + Sodium [extracellular space]
   Genes: (ABUW_3538 and ABUW_3536 and ABUW_3534 and ABUW_3537 and ABUW_3539) or (ABUW_3538 and ABUW_3535 and ABUW_3534 and ABUW_3536 and ABUW_3539) or (ABUW_3537 and ABUW_3535 and ABUW_3534 and ABUW_3536 and ABUW_3538) or (ABUW_3538 and ABUW_3534 and ABUW_3536 and ABUW_3539) or (ABUW_3537 and ABUW_3534 and ABUW_3536 and ABUW_3538) or (ABUW_3537 and ABUW_3534 and ABUW_3535 and ABUW_3539) or (ABUW_3536 and ABUW_3534 and ABUW_3535 and ABUW_3539) or (ABUW_3536 and ABUW_3534 and ABUW_3535 and ABUW_3537) or (ABUW_3537 and ABUW_3534 and ABUW_3539) or (ABUW_3536 and ABUW_3534 and ABUW_3539) or (ABUW_3536 and ABUW_3534 and ABUW_3537) or (ABUW_3535 and ABUW_3534 and ABUW_3538) or (ABUW_3535 and ABUW_3534 and ABUW_3536) or (ABUW_3534 and ABUW_3538) or (ABUW_3534 and ABUW_3536) or ABUW_3539 or ABUW_3535 or ABUW_3534 or ABUW_3537 or (ABUW_3534 and ABUW_3535) or (ABUW_3534 and ABUW_3537) or (ABUW_3534 and ABUW_3539) or (ABUW_3535 and ABUW_3534 and ABUW_3537) or (ABUW_3535 and ABUW_3534 and ABUW_3539) or (ABUW_3536 and ABUW_3534 and ABUW_3538) or (ABUW_3537 and ABUW_3534 and ABUW_3538) or (ABUW_3538 and ABUW_3534 and ABUW_3539) or (ABUW_3536 and ABUW_3534 and ABUW_3535 and ABUW_3538) or (ABUW_3537 and ABUW_3534 and ABUW_3535 and ABUW_3538) or (ABUW_3538 and ABUW_3534 and ABUW_3535 and ABUW_3539) or (ABUW_3537 and ABUW_3534 and ABUW_3536 and ABUW_3539) or (ABUW_3538 and ABUW_3534 and ABUW_3537 and ABUW_3539) or (ABUW_3537 and ABUW_3535 and ABUW_3534 and ABUW_3536 and ABUW_3539) or (ABUW_3538 and ABUW_3535 and ABUW_3534 and ABUW_3537 and ABUW_3539) or (ABUW_3538 and ABUW_3536 and ABUW_3534 and ABUW_3535 and ABUW_3537 and ABUW_3539)

411. Sodium proton antiporter (H:NA is 1.5)
   2 Sodium [cytosol] + 3 H+ [extracellular space] -> 3 H+ [cytosol] + 2 Sodium [extracellular space]
   Genes: ABUW_3584

412. Sodium proton antiporter (H:NA is 2)
   Sodium [cytosol] + 2 H+ [extracellular space] -> 2 H+ [cytosol] + Sodium [extracellular space]
   Genes: ABUW_3584

413. Sodium transport out via proton antiport (cytoplasm to periplasm)
   Sodium [cytosol] + H+ [periplasm] -> H+ [cytosol] + Sodium [periplasm]
   Genes: ABUW_0337 or ABUW_0884

414. Sodium transport via diffusion (extracellular to periplasm)
   Sodium [extracellular space] <-> Sodium [periplasm]
   Genes: ABUW_0992 or ABUW_3045

415. Ammonia reversible transport
   Ammonium [extracellular space] <-> Ammonium [cytosol]
   Genes: none (spontaneous)

416. Ammonia transport via diffusion (extracellular to periplasm)
   Ammonium [extracellular space] <-> Ammonium [periplasm]
   Genes: ABUW_3045 or ABUW_0992 (can also be spontaneous)

417. Ammonia reversible transport (periplasm)
   Ammonium [periplasm] <-> Ammonium [cytosol]
   Genes: ABUW_3654 (can also be spontaneous)

418. Nickel transport via ABC system, EC 3.6.3.24
   ATP [cytosol] + H2O [cytosol] + Nickel [extracellular space] -> ADP [cytosol] + H+ [cytosol] + Nickel [cytosol] + Phosphate [cytosol]
   Genes: ABUW_0668 or ABUW_2340

419. NMN permease
   NMN [extracellular space] -> NMN [cytosol]
   Genes: ABUW_2956

420. NMN transport via diffusion (extracellular to periplasm)
   NMN [extracellular space] <-> NMN [periplasm]

421. NMN permease (periplasm)
   NMN [periplasm] -> NMN [cytosol]
   Genes: ABUW_2956

422. Nitrate transport via diffusion (extracellular to periplasm)
   Nitrate [extracellular space] <-> Nitrate [periplasm]
   Genes: ABUW_0992 or ABUW_3045

423. Nitrate transport via ABC system (periplasm), EC 3.6.3.26
   ATP [cytosol] + H2O [cytosol] + Nitrate [periplasm] -> ADP [cytosol] + H+ [cytosol] + Nitrate [cytosol] + Phosphate [cytosol]
   Genes: ABUW_1701 and ABUW_3445

424. Nitrate reductase
   2 H+ [cytosol] + Nitrate [cytosol] + Menaquinol 7 [cytosol] -> H2O [cytosol] + Nitrite [cytosol] + 2 H+ [extracellular space] + Menaquinone 7 [cytosol]
   Genes: ABUW_1705 and ABUW_1708

425. Nitrite transport, extracellular
   Nitrite [cytosol] -> Nitrite [extracellular space]
   Genes: ABUW_1078

426. Nitrite transport via diffusion (extracellular to periplasm)
   Nitrite [extracellular space] <-> Nitrite [periplasm]
   Genes: ABUW_0992 or ABUW_3045

427. Nitrite transport in via proton symport, reversible (periplasm)
   H+ [periplasm] + Nitrite [periplasm] <-> H+ [cytosol] + Nitrite [cytosol]
   Genes: ABUW_0057

428. Nitric oxide transport via diffusion (extracellular to periplasm)
   Nitric oxide [extracellular space] <-> Nitric oxide [periplasm]

429. NO transport (diffusion)
   Nitric oxide [periplasm] <-> Nitric oxide [cytosol]
   Genes: none (spontaneous)

430. O2 transport  diffusion
   O2 [extracellular space] <-> O2 [cytosol]
   Genes: none (spontaneous)

431. O2 transport via diffusion (periplasm)
   O2 [periplasm] <-> O2 [cytosol]
   Genes: none (spontaneous)

432. Oxaloacetate transport via diffusion extracellular to periplasm, EC 5.3.2.2
   Oxaloacetate [extracellular space] <-> Oxaloacetate [periplasm]

433. Oxaloacetate transport via proton symport 2 H  periplasm
   2 H+ [periplasm] + Oxaloacetate [periplasm] -> 2 H+ [cytosol] + Oxaloacetate [cytosol]
   Genes: ABUW_0330 or ABUW_1362

434. Octadecanoate transport via proton symport
   H+ [periplasm] + Octadecanoate (n-C18:0) [periplasm] -> H+ [cytosol] + Octadecanoate (n-C18:0) [cytosol]
   Genes: ABUW_3259

435. Octadecenoate transport via proton symport
   H+ [periplasm] + Octadecenoate (n-C18:1) [periplasm] -> H+ [cytosol] + Octadecenoate (n-C18:1) [cytosol]
   Genes: ABUW_3259

436. Octanoate transport via diffusion (extracellular to periplasm)
   Octanoate (n-C8:0) [extracellular space] <-> Octanoate (n-C8:0) [periplasm]

437. Fatty-acid-CoA ligase (octanoate transport via vectoral Co-A coupling)
   ATP [cytosol] + Coenzyme A [cytosol] + H+ [periplasm] + Octanoate (n-C8:0) [periplasm] -> AMP [cytosol] + H+ [cytosol] + Octanoyl-CoA (n-C8:0CoA) [cytosol] + Diphosphate [cytosol]
   Genes: ABUW_3689 or ABUW_2450 or ABUW_3291 or ABUW_3781

438. Orotate transport via diffusion (extracellular to periplasm)
   Orotate [extracellular space] <-> Orotate [periplasm]

439. Orotate transport via proton symport (2 H) (periplasm)
   2 H+ [periplasm] + Orotate [periplasm] -> 2 H+ [cytosol] + Orotate [cytosol]
   Genes: ABUW_1362

440. Oxalate:Formate antiporter (extracellular to periplasm)
   Oxalate [extracellular space] <-> Oxalate [periplasm]
   Genes: ABUW_0992 or ABUW_3045

441. Phosphatidate transport via ABC system (n-C12:0, periplasm)
   ATP [cytosol] + H2O [cytosol] + 1,2-didodecanoyl-sn-glycerol 3-phosphate [cytosol] -> ADP [cytosol] + H+ [cytosol] + Phosphate [cytosol] + 1,2-didodecanoyl-sn-glycerol 3-phosphate [periplasm]
   Genes: ABUW_2280

442. Phosphatidate transport via ABC system (n-C14:0, periplasm)
   ATP [cytosol] + H2O [cytosol] + 1,2-ditetradecanoyl-sn-glycerol 3-phosphate [cytosol] -> ADP [cytosol] + H+ [cytosol] + Phosphate [cytosol] + 1,2-ditetradecanoyl-sn-glycerol 3-phosphate [periplasm]
   Genes: ABUW_2280

443. Phosphatidate transport via ABC system (n-C14:1, periplasm)
   ATP [cytosol] + H2O [cytosol] + 1,2-ditetradec-7-enoyl-sn-glycerol 3-phosphate [cytosol] -> ADP [cytosol] + H+ [cytosol] + Phosphate [cytosol] + 1,2-ditetradec-7-enoyl-sn-glycerol 3-phosphate [periplasm]
   Genes: ABUW_2280

444. Phosphatidate transport via ABC system (n-C16:0, periplasm)
   ATP [cytosol] + H2O [cytosol] + 1,2-dihexadecanoyl-sn-glycerol 3-phosphate [cytosol] -> ADP [cytosol] + H+ [cytosol] + Phosphate [cytosol] + 1,2-dihexadecanoyl-sn-glycerol 3-phosphate [periplasm]
   Genes: ABUW_2280

445. Phosphatidate transport via ABC system (n-C16:1, periplasm)
   ATP [cytosol] + H2O [cytosol] + 1,2-dihexadec-9-enoyl-sn-glycerol 3-phosphate [cytosol] -> ADP [cytosol] + H+ [cytosol] + Phosphate [cytosol] + 1,2-dihexadec-9-enoyl-sn-glycerol 3-phosphate [periplasm]
   Genes: ABUW_2280

446. Phosphatidate transport via ABC system (n-C18:0, periplasm)
   ATP [cytosol] + H2O [cytosol] + 1,2-dioctadecanoyl-sn-glycerol 3-phosphate [cytosol] -> ADP [cytosol] + H+ [cytosol] + Phosphate [cytosol] + 1,2-dioctadecanoyl-sn-glycerol 3-phosphate [periplasm]
   Genes: ABUW_2280

447. Phosphatidate transport via ABC system (n-C18:1, periplasm)
   ATP [cytosol] + H2O [cytosol] + 1,2-dioctadec-11-enoyl-sn-glycerol 3-phosphate [cytosol] -> ADP [cytosol] + H+ [cytosol] + Phosphate [cytosol] + 1,2-dioctadec-11-enoyl-sn-glycerol 3-phosphate [periplasm]
   Genes: ABUW_2280

448. Phenylacetaldehyde reversible transport via proton symport (periplasm)
   H+ [periplasm] + Phenylacetaldehyde [periplasm] <-> H+ [cytosol] + Phenylacetaldehyde [cytosol]

449. Phenylacetic acid transport via outer membrane porin
   Phenylacetic acid [extracellular space] <-> Phenylacetic acid [periplasm]
   Genes: ABUW_2782

450. Phenylacetic acid transport via sodium symport MSF
   Sodium [periplasm] + Phenylacetic acid [periplasm] <-> Sodium [cytosol] + Phenylacetic acid [cytosol]
   Genes: ABUW_0184

451. Pdima translocase
   Phthiocerol dimycocerosate A (Mtb) [cytosol] -> Phthiocerol dimycocerosate A (Mtb) [extracellular space]

452. Phosphatidylethanolamine transport via ABC system (n-C12:0, periplasm)
   ATP [cytosol] + H2O [cytosol] + Phosphatidylethanolamine (didodecanoyl, n-C12:0) [cytosol] -> ADP [cytosol] + H+ [cytosol] + Phosphate [cytosol] + Phosphatidylethanolamine (didodecanoyl, n-C12:0) [periplasm]
   Genes: ABUW_2259 or ABUW_2280

453. Phosphatidylethanolamine transport via ABC system (n-C14:0, periplasm)
   ATP [cytosol] + H2O [cytosol] + Phosphatidylethanolamine (ditetradecanoyl, n-C14:0) [cytosol] -> ADP [cytosol] + H+ [cytosol] + Phosphate [cytosol] + Phosphatidylethanolamine (ditetradecanoyl, n-C14:0) [periplasm]
   Genes: ABUW_2280

454. Phosphatidylethanolamine transport via ABC system (n-C14:1, periplasm)
   ATP [cytosol] + H2O [cytosol] + Phosphatidylethanolamine (ditetradec-7-enoyl, n-C14:1) [cytosol] -> ADP [cytosol] + H+ [cytosol] + Phosphate [cytosol] + Phosphatidylethanolamine (ditetradec-7-enoyl, n-C14:1) [periplasm]
   Genes: ABUW_2280

455. Phosphatidylethanolamine transport via ABC system (n-C16:0, periplasm)
   ATP [cytosol] + H2O [cytosol] + Phosphatidylethanolamine (dihexadecanoyl, n-C16:0) [cytosol] -> ADP [cytosol] + H+ [cytosol] + Phosphate [cytosol] + Phosphatidylethanolamine (dihexadecanoyl, n-C16:0) [periplasm]
   Genes: ABUW_2259 or ABUW_2280

456. Phosphatidylethanolamine transport via ABC system (n-C16:1, periplasm)
   ATP [cytosol] + H2O [cytosol] + Phosphatidylethanolamine (dihexadec-9enoyl, n-C16:1) [cytosol] -> ADP [cytosol] + H+ [cytosol] + Phosphate [cytosol] + Phosphatidylethanolamine (dihexadec-9enoyl, n-C16:1) [periplasm]
   Genes: ABUW_2259 or ABUW_2280

457. Phosphatidylethanolamine transport via ABC system (n-C18:0, periplasm)
   ATP [cytosol] + H2O [cytosol] + Phosphatidylethanolamine (dioctadecanoyl, n-C18:0) [cytosol] -> ADP [cytosol] + H+ [cytosol] + Phosphate [cytosol] + Phosphatidylethanolamine (dioctadecanoyl, n-C18:0) [periplasm]
   Genes: ABUW_2259 or ABUW_2280

458. Phosphatidylethanolamine transport via ABC system (n-C18:1, periplasm)
   ATP [cytosol] + H2O [cytosol] + Phosphatidylethanolamine (dioctadec-11-enoyl, n-C18:1) [cytosol] -> ADP [cytosol] + H+ [cytosol] + Phosphate [cytosol] + Phosphatidylethanolamine (dioctadec-11-enoyl, n-C18:1) [periplasm]
   Genes: ABUW_2259 or ABUW_2280

459. Phenethylamine transport via diffusion (extracellular to periplasm)
   Phenethylamine [extracellular space] <-> Phenethylamine [periplasm]

460. Phosphatidylglycerol transport via ABC system (n-C12:0, periplasm)
   ATP [cytosol] + H2O [cytosol] + Phosphatidylglycerol (didodecanoyl, n-C12:0) [cytosol] -> ADP [cytosol] + H+ [cytosol] + Phosphate [cytosol] + Phosphatidylglycerol (didodecanoyl, n-C12:0) [periplasm]
   Genes: ABUW_2280

461. Phosphatidylglycerol transport via ABC system (n-C14:0, periplasm)
   ATP [cytosol] + H2O [cytosol] + Phosphatidylglycerol (ditetradecanoyl, n-C14:0) [cytosol] -> ADP [cytosol] + H+ [cytosol] + Phosphate [cytosol] + Phosphatidylglycerol (ditetradecanoyl, n-C14:0) [periplasm]
   Genes: ABUW_2280

462. Phosphatidylglycerol transport via ABC system (n-C14:1, periplasm)
   ATP [cytosol] + H2O [cytosol] + Phosphatidylglycerol (ditetradec-7-enoyl, n-C14:1) [cytosol] -> ADP [cytosol] + H+ [cytosol] + Phosphate [cytosol] + Phosphatidylglycerol (ditetradec-7-enoyl, n-C14:1) [periplasm]
   Genes: ABUW_2280

463. Phosphatidylglycerol transport via ABC system (n-C16:0, periplasm)
   ATP [cytosol] + H2O [cytosol] + Phosphatidylglycerol (dihexadecanoyl, n-C16:0) [cytosol] -> ADP [cytosol] + H+ [cytosol] + Phosphate [cytosol] + Phosphatidylglycerol (dihexadecanoyl, n-C16:0) [periplasm]
   Genes: ABUW_2280

464. Phosphatidylglycerol transport via ABC system (n-C16:1, periplasm)
   ATP [cytosol] + H2O [cytosol] + Phosphatidylglycerol (dihexadec-9-enoyl, n-C16:1) [cytosol] -> ADP [cytosol] + H+ [cytosol] + Phosphate [cytosol] + Phosphatidylglycerol (dihexadec-9-enoyl, n-C16:1) [periplasm]
   Genes: ABUW_2280

465. Phosphatidylglycerol transport via ABC system (n-C18:0, periplasm)
   ATP [cytosol] + H2O [cytosol] + Phosphatidylglycerol (dioctadecanoyl, n-C18:0) [cytosol] -> ADP [cytosol] + H+ [cytosol] + Phosphate [cytosol] + Phosphatidylglycerol (dioctadecanoyl, n-C18:0) [periplasm]
   Genes: ABUW_2280

466. Phosphatidylglycerol transport via ABC system (n-C18:1, periplasm)
   ATP [cytosol] + H2O [cytosol] + Phosphatidylglycerol (dioctadec-11-enoyl, n-C18:1) [cytosol] -> ADP [cytosol] + H+ [cytosol] + Phosphate [cytosol] + Phosphatidylglycerol (dioctadec-11-enoyl, n-C18:1) [periplasm]
   Genes: ABUW_2280

467. Phosphatidylglycerophosphate transport via ABC system (n-C12:0, periplasm)
   ATP [cytosol] + H2O [cytosol] + Phosphatidylglycerophosphate (didodecanoyl, n-C12:0) [cytosol] -> ADP [cytosol] + H+ [cytosol] + Phosphate [cytosol] + Phosphatidylglycerophosphate (didodecanoyl, n-C12:0) [periplasm]
   Genes: ABUW_2259 or ABUW_2280

468. Phosphatidylglycerophosphate transport via ABC system (n-C14:0, periplasm)
   ATP [cytosol] + H2O [cytosol] + Phosphatidylglycerophosphate (ditetradecanoyl, n-C14:0) [cytosol] -> ADP [cytosol] + H+ [cytosol] + Phosphate [cytosol] + Phosphatidylglycerophosphate (ditetradecanoyl, n-C14:0) [periplasm]
   Genes: ABUW_2280

469. Phosphatidylglycerophosphate transport via ABC system (n-C14:1, periplasm)
   ATP [cytosol] + H2O [cytosol] + Phosphatidylglycerophosphate (ditetradec-7-enoyl, n-C14:1) [cytosol] -> ADP [cytosol] + H+ [cytosol] + Phosphate [cytosol] + Phosphatidylglycerophosphate (ditetradec-7-enoyl, n-C14:1) [periplasm]
   Genes: ABUW_2280

470. Phosphatidylglycerophosphate transport via ABC system (n-C16:0, periplasm)
   ATP [cytosol] + H2O [cytosol] + Phosphatidylglycerophosphate (dihexadecanoyl, n-C16:0) [cytosol] -> ADP [cytosol] + H+ [cytosol] + Phosphate [cytosol] + Phosphatidylglycerophosphate (dihexadecanoyl, n-C16:0) [periplasm]
   Genes: ABUW_2259 or ABUW_2280

471. Phosphatidylglycerophosphate transport via ABC system (n-C16:1, periplasm)
   ATP [cytosol] + H2O [cytosol] + Phosphatidylglycerophosphate (dihexadec-9-enoyl, n-C16:1) [cytosol] -> ADP [cytosol] + H+ [cytosol] + Phosphate [cytosol] + Phosphatidylglycerophosphate (dihexadec-9-enoyl, n-C16:1) [periplasm]
   Genes: ABUW_2259 or ABUW_2280

472. Phosphatidylglycerophosphate transport via ABC system (n-C18:0, periplasm)
   ATP [cytosol] + H2O [cytosol] + Phosphatidylglycerophosphate (dioctadecanoyl, n-C18:0) [cytosol] -> ADP [cytosol] + H+ [cytosol] + Phosphate [cytosol] + Phosphatidylglycerophosphate (dioctadecanoyl, n-C18:0) [periplasm]
   Genes: ABUW_2259 or ABUW_2280

473. Phosphatidylglycerophosphate transport via ABC system (n-C18:1, periplasm)
   ATP [cytosol] + H2O [cytosol] + Phosphatidylglycerophosphate (dioctadec-11-enoyl, n-C18:1) [cytosol] -> ADP [cytosol] + H+ [cytosol] + Phosphate [cytosol] + Phosphatidylglycerophosphate (dioctadec-11-enoyl, n-C18:1) [periplasm]
   Genes: ABUW_2259 or ABUW_2280

474. Protoheme transport via ABC system (periplasm), EC 3.6.3.41
   ATP [cytosol] + H2O [cytosol] + Protoheme [cytosol] -> ADP [cytosol] + H+ [cytosol] + Phosphate [cytosol] + Protoheme [periplasm]
   Genes: ABUW_1660 or (ABUW_0532 and ABUW_0531 and ABUW_0533)

475. Protoheme transport irreversible out via diffusion (periplasm to extracellular)
   Protoheme [periplasm] -> Protoheme [extracellular space]

476. L phenylalanine reversible transport via proton symport
   H+ [extracellular space] + L-Phenylalanine [extracellular space] <-> H+ [cytosol] + L-Phenylalanine [cytosol]
   Genes: ABUW_0071

477. L-phenylalanine reversible transport via proton symport (periplasm)
   H+ [periplasm] + L-Phenylalanine [periplasm] <-> H+ [cytosol] + L-Phenylalanine [cytosol]
   Genes: ABUW_1520 or ABUW_0071 or ABUW_1757

478. Phosphate transport via ABC system, EC 3.6.3.27
   ATP [cytosol] + H2O [cytosol] + Phosphate [extracellular space] -> ADP [cytosol] + H+ [cytosol] + 2 Phosphate [cytosol]
   Genes: (ABUW_1115 and ABUW_1118) or ABUW_1118 or (ABUW_1117 and ABUW_1115 and ABUW_1116 and ABUW_1118)

479. Phosphate reversible transport via symport
   H+ [extracellular space] + Phosphate [extracellular space] <-> H+ [cytosol] + Phosphate [cytosol]
   Genes: ABUW_2925

480. Phosphate reversible transport via symport (periplasm)
   H+ [periplasm] + Phosphate [periplasm] <-> H+ [cytosol] + Phosphate [cytosol]
   Genes: ABUW_2925

481. Phosphate transport via diffusion (extracellular to periplasm)
   Phosphate [extracellular space] <-> Phosphate [periplasm]
   Genes: ABUW_0992 or ABUW_3045

482. Phosphate transport via ABC system (uptake, periplasm), EC 3.6.3.27
   ATP [cytosol] + H2O [cytosol] + Phosphate [periplasm] -> ADP [cytosol] + H+ [cytosol] + 2 Phosphate [cytosol]
   Genes: ABUW_1115 or ABUW_1118

483. Propionate transport via diffusion
   Propionate (n-C3:0) [extracellular space] <-> Propionate (n-C3:0) [periplasm]
   Genes: ABUW_0992 or ABUW_3045

484. Na+/Propionate symporter (periplasm)
   Sodium [periplasm] + Propionate (n-C3:0) [periplasm] -> Sodium [cytosol] + Propionate (n-C3:0) [cytosol]
   Genes: ABUW_2285

485. Propanol transport via diffusion (extracellular to periplasm)
   1-Propanol [extracellular space] <-> 1-Propanol [periplasm]
   Genes: ABUW_0992 or ABUW_3045

486. Propanol transport in via proton symport (periplasm)
   H+ [periplasm] + 1-Propanol [periplasm] -> H+ [cytosol] + 1-Propanol [cytosol]

487. 3-phenylpropionate transport via proton symport, reversible (periplasm)
   H+ [periplasm] + Phenylpropanoate [periplasm] <-> H+ [cytosol] + Phenylpropanoate [cytosol]
   Genes: ABUW_1694

488. L-proline transport via ABC system
   ATP [cytosol] + H2O [cytosol] + L-Proline [extracellular space] -> ADP [cytosol] + H+ [cytosol] + Phosphate [cytosol] + L-Proline [cytosol]
   Genes: ABUW_0383

489. L proline reversible transport via proton symport
   H+ [extracellular space] + L-Proline [extracellular space] <-> H+ [cytosol] + L-Proline [cytosol]
   Genes: ABUW_1496 or ABUW_1757

490. L-proline reversible transport via proton symport (periplasm)
   H+ [periplasm] + L-Proline [periplasm] <-> H+ [cytosol] + L-Proline [cytosol]
   Genes: ABUW_1496 or ABUW_0079 or ABUW_2939

491. L-proline transport via ABC system (periplasm)
   ATP [cytosol] + H2O [cytosol] + L-Proline [periplasm] -> ADP [cytosol] + H+ [cytosol] + Phosphate [cytosol] + L-Proline [cytosol]
   Genes: ABUW_0383 or ABUW_0189 or ABUW_1248

492. L-Prolinylglycine transport via diffusion (extracellular to periplasm)
   L-Prolinylglycine [extracellular space] <-> L-Prolinylglycine [periplasm]

493. L-Prolinylglycine (Pro-Gly) transport via ABC system (periplasm)
   ATP [cytosol] + H2O [cytosol] + L-Prolinylglycine [periplasm] -> ADP [cytosol] + H+ [cytosol] + Phosphate [cytosol] + L-Prolinylglycine [cytosol]
   Genes: ABUW_2226

494. Na+/Proline-L symporter
   Sodium [extracellular space] + L-Proline [extracellular space] -> Sodium [cytosol] + L-Proline [cytosol]
   Genes: ABUW_2285

495. Na+/Proline-L symporter (periplasm)
   Sodium [periplasm] + L-Proline [periplasm] -> Sodium [cytosol] + L-Proline [cytosol]
   Genes: ABUW_2285

496. Putrescine transport via ABC system, EC 3.6.3.31
   ATP [cytosol] + H2O [cytosol] + Putrescine [extracellular space] -> ADP [cytosol] + H+ [cytosol] + Phosphate [cytosol] + Putrescine [cytosol]
   Genes: (ABUW_2483 and ABUW_2484) or ABUW_2484 or (ABUW_2484 and ABUW_2485)

497. Pyridoxine transport via diffusion
   Pyridoxine [extracellular space] <-> Pyridoxine [cytosol]

498. Pyruvate transport via diffusion (extracellular to periplasm)
   Pyruvate [extracellular space] <-> Pyruvate [periplasm]
   Genes: ABUW_0992 or ABUW_3045

499. Pyruvate transport via sodium symport
   Sodium [periplasm] + Pyruvate [periplasm] -> Sodium [cytosol] + Pyruvate [cytosol]

500. L-rhamnose transport (ATP-dependent)
   ATP [cytosol] + H2O [cytosol] + L-Rhamnose [extracellular space] -> ADP [cytosol] + H+ [cytosol] + Phosphate [cytosol] + L-Rhamnose [cytosol]
   Genes: ABUW_2837

501. Salmochelin s2 Fe III import
   H+ [periplasm] + Salmochelin-S2-Fe-III [extracellular space] -> H+ [cytosol] + Salmochelin-S2-Fe-III [periplasm]
   Genes: ABUW_2916

502. Salmochelin s2 Fe III transport via ABC system periplasm
   ATP [cytosol] + H2O [cytosol] + Salmochelin-S2-Fe-III [periplasm] -> ADP [cytosol] + H+ [cytosol] + Phosphate [cytosol] + Salmochelin-S2-Fe-III [cytosol]
   Genes: ABUW_3266 and ABUW_3509

503. Salmochelin S4 transport via ABC system periplasm
   ATP [cytosol] + H2O [cytosol] + Salmochelin-S4 [cytosol] -> ADP [cytosol] + H+ [cytosol] + Phosphate [cytosol] + Salmochelin-S4 [periplasm]
   Genes: ABUW_2643

504. Salmochelin S4 transport secretion periplasm
   H+ [periplasm] + Salmochelin-S4 [periplasm] -> H+ [cytosol] + Salmochelin-S4 [extracellular space]

505. Salmochelin S4 Fe III transport via ton system extracellular
   H+ [periplasm] + Salmochelin-S4-Fe-III [extracellular space] -> H+ [cytosol] + Salmochelin-S4-Fe-III [periplasm]
   Genes: (ABUW_1202 and ABUW_0995 and ABUW_2230) or (ABUW_2230 and ABUW_2916) or (ABUW_0995 and ABUW_2230) or (ABUW_1202 and ABUW_2230) or (ABUW_2410 and ABUW_0232 and ABUW_2916) or (ABUW_2230 and ABUW_0995 and ABUW_2916)

506. Salmochelin S4 Fe III transport via ABC system periplasm
   ATP [cytosol] + H2O [cytosol] + Salmochelin-S4-Fe-III [periplasm] -> ADP [cytosol] + H+ [cytosol] + Phosphate [cytosol] + Salmochelin-S4-Fe-III [cytosol]
   Genes: ABUW_3266 and ABUW_3509

507. Salmochelin SX via diffusion extracellular to periplasm
   Salmochelin-SX [extracellular space] <-> Salmochelin-SX [periplasm]

508. Salmochelin SX facilitated transport periplasm
   Salmochelin-SX [periplasm] <-> Salmochelin-SX [cytosol]

509. Salicin transport via PEP:Pyr PTS
   Phosphoenolpyruvate [cytosol] + Salicin [extracellular space] -> Pyruvate [cytosol] + Salicin 6-phosphate [cytosol]
   Genes: ABUW_3293 and ABUW_3468

510. D-sorbitol transport via PEP:Pyr PTS
   Phosphoenolpyruvate [cytosol] + D-Sorbitol [extracellular space] -> Pyruvate [cytosol] + D-Sorbitol 6-phosphate [cytosol]
   Genes: ABUW_3468

511. L-serine transport via ABC system (periplasm)
   ATP [cytosol] + H2O [cytosol] + L-Serine [periplasm] -> ADP [cytosol] + H+ [cytosol] + Phosphate [cytosol] + L-Serine [cytosol]
   Genes: ABUW_0189

512. L-serine reversible transport via proton symport (periplasm)
   H+ [periplasm] + L-Serine [periplasm] <-> H+ [cytosol] + L-Serine [cytosol]

513. L-serine via sodium symport
   Sodium [extracellular space] + L-Serine [extracellular space] -> Sodium [cytosol] + L-Serine [cytosol]
   Genes: ABUW_2277

514. L-serine via sodium symport (periplasm)
   Sodium [periplasm] + L-Serine [periplasm] -> Sodium [cytosol] + L-Serine [cytosol]
   Genes: ABUW_2277

515. SKMt2
   H+ [extracellular space] + Shikimate [extracellular space] <-> H+ [cytosol] + Shikimate [cytosol]
   Genes: ABUW_0631

516. Shikimate transport via diffusion (extracellular to periplasm)
   Shikimate [extracellular space] <-> Shikimate [periplasm]

517. Shikimate transport in via proton symport (periplasm)
   H+ [periplasm] + Shikimate [periplasm] -> H+ [cytosol] + Shikimate [cytosol]
   Genes: ABUW_2543 or ABUW_3777

518. Sulfite transport via diffusion (extracellular to periplasm)
   Sulfite [extracellular space] <-> Sulfite [periplasm]
   Genes: ABUW_0992 or ABUW_3045

519. Sulfite transport via ABC system (periplasm)
   ATP [cytosol] + H2O [cytosol] + Sulfite [periplasm] -> ADP [cytosol] + H+ [cytosol] + Phosphate [cytosol] + Sulfite [cytosol]
   Genes: ABUW_1018 and ABUW_0280 and ABUW_1017 and ABUW_1019